# IolR - Micrococcineae

Organism: Micrococcineae
Source: RegPrecise 3
Regulator type: Transcription factor
Genomes: Leifsonia xyli subsp. xyli str. CTCB07 (2 genes); Renibacterium salmoninarum ATCC 33209 (15 genes); Arthrobacter aurescens TC1 (19 genes); Arthrobacter sp. FB24 (17 genes); Janibacter sp. HTCC2649 (5 genes); Clavibacter michiganensis subsp. michiganensis NCPPB 382 (11 genes); Arthrobacter chlorophenolicus A6 (19 genes); Beutenbergia cavernae DSM 12333 (14 genes)
Most common sites: CTAATGTCAGGACAAACT, AATATGTCAGTACAAACC, AGTATGTCCTATCAAGAG, CTAATGTCGGGACATAGT, TGGTTGTTCTGACAAACT, AGAATGTCCTGACATACT

Regulated gene orthologs, most conserved first:
- iolR (Inositol utilization transcriptional regulator, GntR family): 8 of 8 genomes (Lxx24260, RSal33209_0367, AAur_1996, Arth_0836, JNB_13783, CMM_0789, Achl_0958, Bcav_0724)
- iolJ (5-keto-2-deoxy-D-gluconate-6 phosphate aldolase (EC 4.1.2.29)): 7 of 8 genomes (RSal33209_0360, AAur_1978, Arth_0821, JNB_13803, CMM_0775, Achl_0938, Bcav_0726)
- iolE (Inosose dehydratase (EC 4.2.1.44)): 7 of 8 genomes (RSal33209_0363, AAur_1985, Arth_0824, JNB_13793, CMM_0794, Achl_0119, Bcav_0730)
- iolB (5-deoxy-glucuronate isomerase (EC 5.3.1.-)): 6 of 8 genomes (RSal33209_0366, AAur_1995, Arth_0835, CMM_0777, Achl_0957, Bcav_0727)
- iolD (Epi-inositol hydrolase (EC 3.7.1.-)): 6 of 8 genomes (RSal33209_0361, AAur_1979, Arth_0822, CMM_0778, Achl_0939, Bcav_0728)
- iolG (Myo-inositol 2-dehydrogenase (EC 1.1.1.18)): 6 of 8 genomes (RSal33209_0365, Arth_0825, JNB_13788, CMM_0793, Achl_0120, Bcav_0731)
- iolC (5-keto-2-deoxygluconokinase (EC 2.7.1.92)): 6 of 8 genomes (AAur_1977, Arth_0820, JNB_13798, CMM_0774, Achl_0937, Bcav_0725)
- iolTA (Inositol ABC transport system sugar-binding protein): 5 of 8 genomes (RSal33209_3164, AAur_1988, Arth_0830, CMM_0792, Achl_0113)
- iolTB (Inositol ABC transport system permease protein): 5 of 8 genomes (RSal33209_3163, AAur_1989, Arth_0831, CMM_0791, Achl_0114)
- iolTC (Inositol ABC transport system ATP-binding protein): 5 of 8 genomes (RSal33209_3162, AAur_1990, Arth_0832, CMM_0790, Achl_0115)
- iolA (Methylmalonate-semialdehyde dehydrogenase (EC 1.2.1.27)): 5 of 8 genomes (AAur_1980, Arth_0823, CMM_0776, Achl_0940, Bcav_0729)
- iolT (Myo-inositol transporter, MFS family): 4 of 8 genomes (Lxx16650, AAur_1368, Arth_0827, Achl_0118)
- oxiA (putative myo-inositol 2-dehydrogenase): 3 of 8 genomes (RSal33209_3165, AAur_1994, Arth_0834)
- yodA (Putative 4-Oxalocrotonate tautomerase): 3 of 8 genomes (AAur_1976, Arth_0819, Achl_0936)
- oxiD (putative myo-inositol 2-dehydrogenase): 2 of 8 genomes (AAur_1993, Arth_0833)
- iolY (inositol 2-dehydrogenase): 2 of 8 genomes (AAur_1986, Achl_0117)
- iolX (Myo-inositol 2-dehydrogenase): 2 of 8 genomes (AAur_1984, Arth_1058)
- iolR2 (Transcriptional regulator for inositol utilization, LacI family): 2 of 8 genomes (AAur_1987, Achl_0116)
- iolH (myo-inositol catabolism sugar-phosphate epimerase): 2 of 8 genomes (Arth_0826, Achl_0943)
- oxiB (putative myo-inositol 2-dehydrogenase): 1 of 8 genomes (AAur_1991)
- oxiC (putative myo-inositol 2-dehydrogenase): 1 of 8 genomes (AAur_1992)
- Bcav_2551 (sugar ABC transporter periplasmic protein): 1 of 8 genomes (Bcav_2551)
- Bcav_2552 (sugar ABC transporter permease): 1 of 8 genomes (Bcav_2552)
- Bcav_2553 (sugar ABC transporter permease): 1 of 8 genomes (Bcav_2553)
- Bcav_2554 (sugar ABC transporter, ATP-binding protein): 1 of 8 genomes (Bcav_2554)
- Bcav_2555 (PHP domain-containing protein/metal-dependent phosphoesterase): 1 of 8 genomes (Bcav_2555)

Biological process: Inositol utilization
Regulator family: GntR/Others
